KIF6 (Homo sapiens): relations recorded in Comparative Toxicogenomics Database
This database curates links between chemicals and genes. Its gene-to-gene pairs are inferred by rule, often only because both genes are linked to the same chemical, so the cited papers may not show a direct effect.

KIF6 has its expression controlled by NOG [PMID 27188386].
KIF6 is affected by Aflatoxin B2 alpha [PMID 30157460]; Arsenic [PMID 25304211]; FR900359 [PMID 37730182]; aflatoxin B1 [PMID 30157460]; benzo[a]pyrene [PMID 27901495, 30157460]; benzo[e]pyrene [PMID 30157460]; bisphenol A [PMID 31601247]; cadmium atom [PMID 33559965]; dorsomorphin [PMID 27188386]; entinostat [PMID 27188386]; formaldehyde [PMID 27905399]; malathion [PMID 37047231]; methapyrilene [PMID 30157460]; paracetamol [PMID 22230336]; trichostatin A [PMID 27188386]; valproic acid [PMID 23179753, 24383497, 24935251, 25192806, 26272509, 27188386 and 1 more]; vorinostat [PMID 27188386].